EC 2.7.11.33: [pyruvate, water dikinase] kinase (BRENDA)

Burnell, J. Cloning and characterization of Escherichia coli DUF299: A bifunctional ADP-dependent kinase - Pi-dependent pyrophosphorylase from bacteria (2010), BMC Biochem., 11, 0000.
Organisms: Escherichia coli
Substrates and products: phosphoenolpyruvate synthase + ADP -> [phosphoenolpyruvate synthase]phosphate + AMP (His residue phosphorylated (active); product: His and Thr residues phosphorylated (inactive))
Subunits: homotetramer (4 * 25000, gel filtration, SDS-PAGE)
Molecular weight: 25000 Da (4 * 25000, gel filtration, SDS-PAGE)
Storage: purified protein stable for at least a week when stored on ice
Cloning: His-tagged protein expressed in Escherichia coli NM522
Purification: immobilized metal ion affinity chromatography (Ni2+)
Names used: bifunctional ADP-dependent kinase - Pi-dependent pyrophosphorylase; DUF299; PEP synthetase regulatory protein; PSRP